A KEGG ortholog group

Functional classification
- KEGG Orthology (KO) > Brite Hierarchies > Protein families: genetic information processing > Ribosome biogenesis
- KEGG Orthology (KO) > Brite Hierarchies > RNA family > Non-coding RNAs
- Ribosome biogenesis > Related small nucleolar RNAs > Box C/D snoRNAs > SnoRNAs act as guides for 2'-O-ribose methylation
- Non-coding RNAs > Small nucleolar RNA

This ortholog is small nucleolar RNA SNORD138.
KEGG ortholog K28490
Symbol: SNORD138

Genes in model organisms
- Homo sapiens (human): SNORD138
- Mus musculus (house mouse): Snord138
- Rattus norvegicus (rat): 252890

References
- Dou W et al. Dysregulation of miR-3607 predicts prognosis of hepatocellular carcinoma and regulates tumor cell proliferation, migration and invasion. Diagn Pathol 15:54 (2020) PMID:32404179
